MNXR111374: reaction in the MetaNetX namespace

Reaction: (22R,23R)-22,23-Dihydroxy-campest-4-en-3-one = (22R,23R)-22,23-Dihydroxycampesterol
Not balanced or not checked.
Compounds:
- (22R,23R)-22,23-Dihydroxy-campest-4-en-3-one (MNXM1371909; keggC:C16253), C28H46O3, charge 0, SMILES CC(C)[C@H](C)[C@@H](O)[C@H](O)[C@@H](C)[C@H]1CCC2[C@@H]3CCC4=CC(=O)CC[C@]4(C)[C@H]3CC[C@@]21C
- (22R,23R)-22,23-Dihydroxycampesterol (MNXM1371989; keggC:C16252), C28H48O3, charge 0, SMILES CC(C)[C@H](C)[C@@H](O)[C@H](O)[C@@H](C)[C@H]1CCC2[C@@H]3CC=C4C[C@@H](O)CC[C@]4(C)[C@H]3CC[C@@]21C

The same reaction in each source database:
- KEGG R07789: (22R,23R)-22,23-Dihydroxycampesterol <=> (22R,23R)-22,23-Dihydroxy-campest-4-en-3-one
